Organism: Yersinia pestis

Member: Anhydro-N-acetylmuramic acid kinase, gene anmK (YPO2372), UniProt Q0WEF0, EC 2.7.1.170
  1,6-anhydro-N-acetyl-beta-muramate + ATP + H2O = N-acetyl-D-muramate 6-phosphate + ADP + H(+) [RHEA:24952]
  Evidence for the pathway: by sequence model
Member: N-acetylmuramic acid 6-phosphate etherase, gene murQ (YPO2925), UniProt Q8ZCP8, EC 4.2.1.126
  N-acetyl-D-muramate 6-phosphate + H2O = N-acetyl-D-glucosamine 6-phosphate + (R)-lactate [RHEA:26410]
  Evidence for the pathway: by sequence model

Pathway: 1,6-anhydro-N-acetylmuramate degradation (amino-sugar metabolism) in Yersinia pestis.
